Organism: Yersinia enterocolitica serotype O:8 / biotype 1B (strain NCTC 13174 / 8081)

Sub-pathway: D-glyceraldehyde 3-phosphate and acetaldehyde from 2-deoxy-alpha-D-ribose 1-phosphate
Step 1 of 2: Phosphopentomutase, gene deoB (YE0572), UniProt A1JJ99, EC 5.4.2.7
  2-deoxy-alpha-D-ribose 1-phosphate = 2-deoxy-D-ribose 5-phosphate [RHEA:27658]
  alpha-D-ribose 1-phosphate = D-ribose 5-phosphate [RHEA:18793]
  Cofactors: Mn(2+)
  Location: Cytoplasm
  Evidence for the pathway: by sequence model
Step 2 of 2: Deoxyribose-phosphate aldolase, gene deoC (YE1475), UniProt A1JM38, EC 4.1.2.4
  2-deoxy-D-ribose 5-phosphate = D-glyceraldehyde 3-phosphate + acetaldehyde [RHEA:12821]
  Location: Cytoplasm
  Function: Catalyzes a reversible aldol reaction between acetaldehyde and D-glyceraldehyde 3-phosphate to generate 2-deoxy-D-ribose 5-phosphate.
  Evidence for the pathway: by sequence model

Pathway: 2-deoxy-D-ribose 1-phosphate degradation (carbohydrate degradation) in Yersinia enterocolitica serotype O:8 / biotype 1B (strain NCTC 13174 / 8081).
